Mercury
Xenopus laevis, Comparative Toxicogenomics Database, MeSH D008628

Mercury results in increased activity of protein:
- HSF1 (PMID 9551088)
